Violaxanthin (cpd05521) in ModelSEED biochemistry

formula C40H56O4, charge 0, mass 600.0; SMILES CC(/C=C/C=C(C)/C=C/[C@@]12O[C@]1(C)C[C@@H](O)CC2(C)C)=C\C=C\C=C(C)\C=C\C=C(C)\C=C\[C@@]12O[C@]1(C)C[C@@H](O)CC2(C)C; InChIKey SZCBXWMUOPQSOX-WVJDLNGLSA-N

Synonyms: (3S,3'S,5R,5'R,6S,6'S)-5,5',6,6'-tetrahydro-5,6:5',6'-diepoxy-beta,beta-carotene-3,3'-diol; (3S,3'S,5R,5'R,6S,6'S)-5,6:5',6'-diepoxy-5,5',6,6'-tetrahydro-beta,beta-carotene-3,3'-diol; (3S,5R,6S,3'S,5'R,6'S)-5,6,5',6'-DIEPOXY-5,6,5',6'-TETRAHYDRO-BETA,BETA-CAROTENE-3,3'-DIOL; 5,6,5',6'-diepoxy-5,6,5',6'-tetrahydro-beta,beta-carotene-3,3'-diol; E 161e; all-trans-Violaxanthin; all-trans-violaxanthin

KEGG C08614; MetaCyc CPD1F-133; ChEBI 35288; BiGG vioxan

Formed in:
- NADH + O2 + H+ + Antheraxanthin => H2O + NAD + Violaxanthin (rxn04756, EC 1.14.13.90)
- NADPH + O2 + H+ + Antheraxanthin => H2O + NADP + Violaxanthin (rxn04979, EC 1.14.13.90)
- 2 O2 + 2 H+ + Zeaxanthin + 2 NADH-P-OR-NOP <=> 2 H2O + Violaxanthin + 2 NAD-P-OR-NOP (rxn23458, EC 1.14.13.90)
- O2 + H+ + Antheraxanthin + NADH-P-OR-NOP <=> H2O + Violaxanthin + NAD-P-OR-NOP (rxn24544, EC 1.14.13.90)
- NADPH + O2 + Antheraxanthin => NADP + Violaxanthin (rxn30816)
- NADH + O2 + Antheraxanthin => NAD + Violaxanthin (rxn30936)
- 2 NADPH + 2 O2 + 2 H+ + Zeaxanthin => 2 H2O + 2 NADP + Violaxanthin (rxn37186, EC 1.14.13.90)
- 2 NADH + 2 O2 + 2 H+ + Zeaxanthin => 2 H2O + 2 NAD + Violaxanthin (rxn37187, EC 1.14.13.90)
- 2 O2 + 4 H+ + Zeaxanthin + 4 Reduced-ferredoxins <=> 2 H2O + Violaxanthin + 4 Oxidized-ferredoxins (rxn41442, EC 1.14.15.21)
- O2 + 2 H+ + Antheraxanthin + 2 Reduced-ferredoxins <=> H2O + Violaxanthin + 2 Oxidized-ferredoxins (rxn45533)
- 2 H2O + Zeaxanthin => 2 L-Ascorbate + 2 H+ + Violaxanthin (rxn45706, EC 1.23.5.1)
- H2O + Antheraxanthin => L-Ascorbate + H+ + Violaxanthin (rxn47736)
- O2 + 2 H+ + Antheraxanthin + 2 reduced [2Fe-2S]-[ferredoxin] <=> H2O + Violaxanthin + 2 oxidized [2Fe-2S]-[ferredoxin] (rxn48941)
- 2 O2 + 4 H+ + Zeaxanthin + 4 reduced [2Fe-2S]-[ferredoxin] <=> 2 H2O + Violaxanthin + 4 oxidized [2Fe-2S]-[ferredoxin] (rxn50075)
Consumed in:
- Violaxanthin <=> Neoxanthin (rxn04757, EC 5.3.99.9)
- Violaxanthin <=> 9-cis-Violaxanthin (rxn04759)
- L-Ascorbate + H+ + Violaxanthin <=> H2O + Dehydroascorbate + Antheraxanthin (rxn04962, EC 1.10.99.3)
- Violaxanthin <=> Capsorubin (rxn05068, EC 5.3.99.8)
- 2 L-Ascorbate + 2 H+ + Violaxanthin <=> 2 H2O + 2 Dehydroascorbate + Zeaxanthin (rxn23449, EC 1.10.99.3)
- 2 O2 + Violaxanthin => 4,9-dimethyldodeca-2,4,6,8,10-pentaene-1,12-dial + 2 5,6-epoxy-3-hydroxy-9-apo-beta-caroten-9-one (rxn24499, EC 1.14.99.-)
- Violaxanthin <=> trans-neoxanthin (rxn26507, EC 5.3.99.9)
- L-Ascorbate + H+ + Violaxanthin <=> H2O + Antheraxanthin + L-dehydroascorbate (rxn48981)
- 2 L-Ascorbate + 2 H+ + Violaxanthin <=> 2 H2O + Zeaxanthin + 2 L-dehydroascorbate (rxn50070)
- Violaxanthin <=> capsanthin-5,6-epoxide (rxn52790)